MNXR205413: reaction in the MetaNetX namespace

Reaction: (S)-carnitine [side 1] + Icosa-5,8,11-trienoylcarnitine [side 2] = (S)-carnitine [side 2] + Icosa-5,8,11-trienoylcarnitine [side 1]
Mass and charge balanced. Transport between compartments.
Compounds:
- (S)-carnitine (MNXM1105736; chebi:11060), C7H15NO3, charge 0, SMILES C[N+](C)(C)C[C@@H](O)CC(=O)[O-]
- Icosa-5,8,11-trienoylcarnitine (MNXM1505059; hmdb:HMDB0241579), C27H47NO4, charge 0, SMILES CCCCCCCCC=CCC=CCC=CCCCC(=O)OC(CC(=O)[O-])C[N+](C)(C)C

The same reaction in each source database:
- VMH HMR_2695: L-Carnitine [mitochondrion] + 5Z,8Z,11Z-Eicosatrienoylcarnitine [cytosol] => L-Carnitine [cytosol] + 5Z,8Z,11Z-Eicosatrienoylcarnitine [mitochondrion]
- VMH HMR_2847: L-Carnitine [endoplasmic reticulum] + 5Z,8Z,11Z-Eicosatrienoylcarnitine [cytosol] => L-Carnitine [cytosol] + 5Z,8Z,11Z-Eicosatrienoylcarnitine [endoplasmic reticulum]
